Pathway figure: The hexosamine biosynthetic pathway (HBP) and the GlcNAc salvage pathway yield UDP‐GlcNAc (2)
Paper: Metabolic Inhibitors of O‐GlcNAc Transferase That Act In Vivo Implicate Decreased O‐GlcNAc Levels in Leptin‐Mediated Nutrient Sensing. Tai‐Wei Liu, et al. Angew Chem Int Ed Engl. 2018 Jun 25;57(26):7644-7648. PMC6055616, F1

Caption: The hexosamine biosynthetic pathway (HBP) and the GlcNAc salvage pathway yield UDP‐GlcNAc (2). Glutamine fructose amidotransferase (GFAT) catalyzes the conversion of glucosamine (5) into glucosamine‐6‐phosphate (GlcNH2‐6PO4; 5‐6PO4). Acetylation of 5‐6PO4 by glucosamine acetyltransferase (GAT) yields GlcNAc‐6PO4, an intermediate also produced by GlcNAc kinase (GNK) in the GlcNAc salvage pathway. The sequential action of phosphoglucosamine mutase (AGM) and GlcNAc pyrophosphorylase (AGX) on GlcNAc‐6PO4 leads to the formation of UDP‐GlcNAc (2). 5SGlcNAc (3) can be similarly salvaged and converted into UDP‐5SGlcNAc (4).
